Organism: Escherichia coli (strain SMS-3-5 / SECEC)

Sub-pathway: CDP-diacylglycerol from sn-glycerol 3-phosphate
Step 1 of 3: Glycerol-3-phosphate acyltransferase, gene plsB (EcSMS35_4503), UniProt B1LPK6, EC 2.3.1.15
  sn-glycerol 3-phosphate + an acyl-CoA = a 1-acyl-sn-glycero-3-phosphate + CoA [RHEA:15325]
  Location: Cell inner membrane; Peripheral membrane protein; Cytoplasmic side
  Evidence for the pathway: by sequence model

Pathway: CDP-diacylglycerol biosynthesis (phospholipid metabolism) in Escherichia coli (strain SMS-3-5 / SECEC).
